EC 6.3.2.1: pantoate-beta-alanine ligase (AMP-forming) (BRENDA) (part 1 of 4)
Reaction: ATP + (R)-pantoate + beta-Alanine = AMP + diphosphate + (R)-pantothenate
Class: Ligases > Forming carbon-nitrogen bonds > Acid—amino-acid ligases (peptide synthases)
Synonyms: D-Pantoate:beta-alanine ligase (AMP-forming), PanC, panthotenate synthetase, Pantoate activating enzyme, pantoate-beta-alanine ligase, Pantoic-activating enzyme, Pantothenate synthetase, PS, PTS, Synthetase, pantothenate
BRENDA pathways: pantothenate biosynthesis
KEGG pathways: Biosynthesis of secondary metabolites; Pantothenate and CoA biosynthesis; beta-Alanine metabolism
MetaCyc pathways: phosphopantothenate biosynthesis I

Protein:
- Escherichia coli, Salmonella enterica subsp. enterica serovar Typhimurium, Brucella abortus, Brucella abortus 19, Mycobacterium tuberculosis, Arabidopsis thaliana [Cronan 1982, Cronan 1980, Miyatake 1978, Miyatake 1975, Miyatake 1973, Ginoza 1955, Baillie 1992, Williams 2003, Wang 2003, von Delft 2001, Zheng 2004, Ottenhof 2004, Mitra 2005, Jonczyk 2006, White 2007, Yang 2011, Tan 2011]
- B; Escherichia coli, Escherichia coli B / ATCC 11303 [Miyatake 1976]
- IFO 13168; Escherichia coli [Miyatake 1979]
- PanC is essential for growth; Mycobacterium tuberculosis [Zheng 2001]
- gene panC; Escherichia coli [Jonczyk 2008]
- At5g48840 (Q9FKB3) (ecotype Columbia-0, single gene); Arabidopsis thaliana [Jonczyk 2008]
- PANC (O24035); Lotus japonicus [Genschel 1999]
- PANC (O24210); Oryza sativa [Genschel 1999]
- panC (P31663); Escherichia coli [Tuck 2006, Chakrabarti 2010]
- panC (P9WIL5); Mycobacterium tuberculosis, Mycobacterium tuberculosis H37Rv, Mycobacterium tuberculosis ATCC 27294 / ATCC 25618 / H37Rv, Mycobacterium tuberculosis ATCC 25618 / H37Rv [Wang 2006, Velaparthi 2008, Sledz 2010, Samala 2014b, Samala 2016, Hung 2016, Devi 2014, Ntie-Kang 2014, Devi 2015, Pandey 2018, Suresh 2020]
- panC (P9WIL5) (gene panC, locus Rv3602c); Mycobacterium tuberculosis, Mycobacterium tuberculosis H37Rv [Samala 2014a, Samala 2013, Kumar 2013]
- panC (Q2FV22); Staphylococcus aureus [Satoh 2010]
- panC (Q96VJ9) (f. sp. lycopersici); Fusarium oxysporum [Perez-Espinosa 2001]

Reaction and mechanism:
- ATP + (R)-pantoate + beta-alanine = AMP + diphosphate + (R)-pantothenate (bi uni uni bi ping pong mechanism); Escherichia coli [Miyatake 1978]
- ATP + (R)-pantoate + beta-alanine = AMP + diphosphate + (R)-pantothenate (the enzyme catalyzes the ATP-dependent condensation of pantoate with beta-alanine via a pantoyl adenylate intermediate and follows a bi uni uni bi ping pong kinetic mechanism. The Mg2+ dependent reaction involves two sequential steps. Initially binding of ATP with pantoate, leads to formation of pantoyl adenylate and release of diphosphate. Second step involves nucleophilic attack by beta-alanine on the active carbonyl group of pantoyl adenylate and subsequent release of AMP and pantothenate); Mycobacterium tuberculosis [Pandey 2018]

Natural substrates and products:
- pantothenate synthetase is essential but not limiting for pantothenate biosynthesis in Arabidopsis thaliana, pantothenate, i.e. vitamin B5, is the universal precursor for coenzyme A, overview; Arabidopsis thaliana [Jonczyk 2008]
- ATP + (R)-pantoate + beta-alanine -> ? (formation of pantothenic acid, an important member of the B vitamins); Escherichia coli [Miyatake 1975]
- ATP + (R)-pantoate + beta-alanine -> AMP + diphosphate + (R)-pantothenate; Lotus japonicus, Oryza sativa, Mycobacterium tuberculosis, Fusarium oxysporum, Escherichia coli, Mycobacterium tuberculosis H37Rv, Arabidopsis thaliana, Mycobacterium tuberculosis ATCC 27294 / ATCC 25618 / H37Rv, Mycobacterium tuberculosis ATCC 25618 / H37Rv [Genschel 1999, Williams 2003, Perez-Espinosa 2001, Wang 2003, von Delft 2001, Velaparthi 2008, Jonczyk 2008, Kumar 2013, Samala 2014b, Samala 2016, Hung 2016, Devi 2014, Devi 2015, Pandey 2018, Suresh 2020]
- ATP + (R)-pantoate + beta-alanine -> AMP + diphosphate + (R)-pantothenate (last step in pantothenate biosynthesis pathway); Mycobacterium tuberculosis [Zheng 2001]
- ATP + (R)-pantoate + beta-alanine -> AMP + diphosphate + (R)-pantothenate (synthesis of pantothenate, the essential precursor to coenzyme A); Escherichia coli, Arabidopsis thaliana [Jonczyk 2006]
- ATP + (R)-pantoate + beta-alanine -> AMP + diphosphate + (R)-pantothenate (the enzyme is involved in biosynthesis of the phosphopantetheine moiety); Arabidopsis thaliana [Ottenhof 2004]

Substrates and products:
- ATP + (R)-pantoate + beta-alanine -> AMP + diphosphate + (R)-pantothenate; Salmonella enterica subsp. enterica serovar Typhimurium, Escherichia coli, Escherichia coli B / ATCC 11303, Brucella abortus, Brucella abortus 19, Mycobacterium tuberculosis, Arabidopsis thaliana, Staphylococcus aureus [Cronan 1982, Cronan 1980, Miyatake 1979, Miyatake 1978, Miyatake 1975, Miyatake 1976, Miyatake 1973, Ginoza 1955, Baillie 1992, Zheng 2001, Zheng 2004, Ottenhof 2004, White 2007, Tuck 2006, Satoh 2010, Yang 2011]
- ATP + (R)-pantoate + beta-alanine -> AMP + diphosphate + (R)-pantothenate (Bi Uni Uni Bi kinetic mechanism. Enzyme displays non-allosteric behavior); Escherichia coli [Jonczyk 2006]
- ATP + (R)-pantoate + beta-alanine -> AMP + diphosphate + (R)-pantothenate (the phosphate group of AMP serves as an anchor for the binding of beta-alanine); Mycobacterium tuberculosis, Mycobacterium tuberculosis H37Rv [Wang 2006]
- ATP + (R)-pantoate + beta-alanine -> AMP + diphosphate + (R)-pantothenate (the two-step reaction mechanism, large allosteric effects); Arabidopsis thaliana [Jonczyk 2006]
- CTP + (R)-pantoate + beta-alanine -> CMP + diphosphate + (R)-pantothenate (14% of the activity relative to ATP); Escherichia coli [Miyatake 1978]
- GTP + (R)-pantoate + beta-alanine -> GMP + diphosphate + (R)-pantothenate (12% of the activity relative to ATP); Escherichia coli [Miyatake 1978]
- ITP + (R)-pantoate + beta-alanine -> IMP + diphosphate + (R)-pantothenate (14% of the activity relative to ATP); Escherichia coli [Miyatake 1978]
- UTP + (R)-pantoate + beta-alanine -> UMP + diphosphate + (R)-pantothenate (16% of the activity relative to ATP); Escherichia coli [Miyatake 1978]

Cofactors:
- ATP; Mycobacterium tuberculosis, Escherichia coli, Arabidopsis thaliana [Velaparthi 2008, Jonczyk 2008, Kumar 2013, Samala 2014b, Samala 2016, Hung 2016, Devi 2014, Devi 2015]
- ATP (ATP is strongly bound to the catalytic core of the wild-type enzyme, limiting its movement to form a stable complex, ATP-enzyme binding structure analysis, molecular mechanism, detailed overview. Molecular dynamics simulations and free energy calculations); Mycobacterium tuberculosis [Pandey 2018]

Metals and ions:
- Co2+ (maximal activity at 10 mM, slight activation); Mycobacterium tuberculosis [Zheng 2001]
- K+ (Km: 5.5 mM); Escherichia coli [Miyatake 1979, Miyatake 1975]
- K+ (activates); Escherichia coli [Miyatake 1979]
- K+ (combination of divalent and monovalent cation required); Escherichia coli [Miyatake 1978, Miyatake 1973]
- Mg2+; Mycobacterium tuberculosis, Escherichia coli, Arabidopsis thaliana, Staphylococcus aureus [Velaparthi 2008, Jonczyk 2008, Satoh 2010]
- Mg2+ (combination of divalent and monovalent cation required); Escherichia coli [Miyatake 1973]
- Mg2+ (divalent cation required, Mg2+ or Mn2+, Km: 2.0 mM. Optimal concentration: 10 mM, inhibition above); Escherichia coli [Miyatake 1979, Miyatake 1978, Miyatake 1975]
- Mg2+ (maximal activity at 10 mM, very strong activation); Mycobacterium tuberculosis [Zheng 2001]
- Mg2+ (required); Mycobacterium tuberculosis [Kumar 2013, Samala 2014b, Samala 2016, Hung 2016, Devi 2014, Devi 2015, Pandey 2018]
- Mg2+ (stimulates); Brucella abortus [Ginoza 1955]
- Mn2+ (combination of divalent and monovalent cation required); Escherichia coli [Miyatake 1978, Miyatake 1973]
- Mn2+ (divalent cation required, Mg2+ or Mn2+. Optimal concentration: 5 mM, inhibition above); Escherichia coli [Miyatake 1979, Miyatake 1978]
- Mn2+ (maximal activity at 10 mM, very strong activation); Mycobacterium tuberculosis [Zheng 2001]
- NH4+ (activates); Escherichia coli [Miyatake 1979]
- NH4+ (combination of divalent and monovalent cation required); Escherichia coli [Miyatake 1978, Miyatake 1973]
- Ni2+ (maximal activity at approx. 3 mM, slight activation); Mycobacterium tuberculosis [Zheng 2001]

Activators (+):
- PanC expression is induced by alpha-tomatine; Fusarium oxysporum [Perez-Espinosa 2001]

Inhibitors (-):
- construction of inhibitor molecules with optimized binding efficiencies, the stepwise growing of an indole fragment leads to the generation of a lead compound, analysis of the binding kinetics of the compounds, overview; Mycobacterium tuberculosis [Hung 2016]
- design of imidazo[2,1-b]thiazole and benzo[d]imidazo[2,1-b]thiazole derivatives from earlier reported imidazo[1,2-a]pyridine based Mycobacterium tuberculosis (MTB) pantothenate synthetase inhibitors, evaluation of thirty compounds as enzyme inhibitors and anti-tuberculosis agents, inhibition study of in vitro anti-TB activities against replicative and non-replicative MTB, in vivo activity using Mycobacterium marinum infected Zebra fish, and cytotoxicity against RAW 264.7 cell line, overview. No inhibition by amoxicillin; Mycobacterium tuberculosis [Samala 2016]
- development of inhibitors active against the enzyme using energy based pharmacophore modeling of the available protein-inhibitor complex (3IVX) and virtual screening of a large commercial library. The e-pharmacophore model consists of a ring aromatic, negative ionizable, and acceptor sites. Inhibitor structure optimization, molecular docking. Determinations of MIC values and cytotoxicity against HEK-293 cells for the inhibitors, overview; Mycobacterium tuberculosis [Devi 2015]
- development, synthesis and evaluation of tetrahydrothieno[2,3-c]pyridine-3-carboxamide-based inhibitors, computational molecular modeling, overview; Mycobacterium tuberculosis [Samala 2014a]
- evaluation of 3-biphenyl-4-cyanopyrrole-2-carboxylic acids as enzyme inhibitors, overview; Mycobacterium tuberculosis [Kumar 2013]
- inhibitor docking study, molecular docking of a set of pyrazole-based inhibitors to the active site of the enzyme, the docking solutions are post-processed using the MM-PB(GB)SA method and molecular dynamic simulations in order to analyze and validate the two previously proposed binding modes. Both the MM-PBSA and MM-GBSA are able to discriminate between active and inactive compounds. The pharmacophore-based scoring method proves efficient in discriminating the active compounds from inactives. Method development for screening of potential inhibitors of the enzyme from commercially available databases; Mycobacterium tuberculosis [Ntie-Kang 2014]
- synthesis and evaluation of 3-phenyl-4,5,6,7-tetrahydro-1H-pyrazolo[4,3-c]pyridine derivatives as pantothenate synthetase inhibitors, overview. No inhibition by isoniazid and ethambutol; Mycobacterium tuberculosis [Samala 2013]
- usage of the crystal structure of mycobacterial pantothenate synthetase bound with 2-(2-(benzofuran-2-ylsulfonylcarbamoyl)-5-methoxy-1H-indol-1-yl) acetic acid inhibitor for virtual screening of an antitubercular compound database, identification and development of 2-methylimidazo[1,2-a]pyridine-3-carboxamides as inhibitors of Mycobacterium tuberculosis pantothenate synthetase, synthesis of 30 derivatives and evaluation as inhibitors, inhibition study of in vitro anti-TB activities against replicative and non-replicative MTB, in vivo activity using Mycobacterium marinum infected Zebra fish, and cytotoxicity against RAW 264.7 cell line, overview; Mycobacterium tuberculosis [Samala 2014b]
- using energy-based pharmacophore modeling and in vitro screening, structure-guided design (PDB ID 1N2I)and synthesis of thiazolidine derivatives as Mycobacterium tuberculosis pantothenate synthetase inhibitors from a rational inhibitor design approach, overview; Mycobacterium tuberculosis [Devi 2014]
- (2-[[(1-benzofuran-2-carbonyl)amino]methyl]-5-methoxy-1H-indol-1-yl)acetic acid; Mycobacterium tuberculosis [Hung 2016]
- (2-[[(1-benzofuran-2-sulfonyl)amino]methyl]-5-methoxy-1H-indol-1-yl)acetic acid; Mycobacterium tuberculosis [Hung 2016]
- (2-[[(1-benzofuran-2-yl)methoxy]carbonyl]-5-methoxy-1H-indol-1-yl)acetic acid; Mycobacterium tuberculosis [Hung 2016]
- (2RS)-5'-O-(2-hydroxy-4-methoxybutyrylsulfamoyl)adenosine; Escherichia coli [Tuck 2006]
- (2RS)-5'-O-(3,3-dimethyl-2-aminobutyrylsulfamoyl)adenosine; Escherichia coli [Tuck 2006]
- (2RS)-5'-O-(3,3-dimethyl-2-hydroxy-4-methoxybutyrylsulfamoyl)adenosine; Escherichia coli [Tuck 2006]
- (2RS)-5'-O-(3,3-dimethyl-2-hydroxybutyrylsulfamoyl)adenosine; Escherichia coli [Tuck 2006]
- (2RS)-5'-O-(3,3-dimethyl-2-oxobutyrylsulfamoyl)adenosine; Escherichia coli [Tuck 2006]
- (2RS)-adenosyl-2-hydroxy-3,3-dimethylbuyrate; Escherichia coli [Tuck 2006]
- (2RS)-adenosyl-2-hydroxy-4-methoxybutyrate; Escherichia coli [Tuck 2006]
- (2RS)-adenosyl-3,3-dimethyl-2-hydroxy-4-methoxybutyrate; Escherichia coli [Tuck 2006]
- (2S)-adenosyl-2-L-amino-3,3-dimethylbutanoate; Escherichia coli [Tuck 2006]
- (3E)-3-[2-[(cyclohexylamino)(oxo)acetyl]hydrazinylidene]-N-[(4-methoxyphenyl)methyl]butanamide; Mycobacterium tuberculosis [Devi 2014]
- (3Z)-3-[2-[3-([(E)-[(4-methoxyphenyl)methylidene]amino]oxy)prop-1-en-2-yl]hydrazinylidene]-1,3-dihydro-2H-indol-2-one; Mycobacterium tuberculosis [Devi 2014]
- (4R)-2-[(2-anilinoprop-2-en-1-yl)sulfanyl]-4-(4-methoxyphenyl)-6-oxo-1,4,5,6-tetrahydropyridine-3-carbonitrile; Mycobacterium tuberculosis [Devi 2015]
- (5-(4-fluorophenylsulfonyl)-3-phenyl-4,5,6,7-tetrahydro-1H-pyrazolo[4,3-c]pyridin-1-yl)(phenyl)methanone (77.0% inhibition at 0.1 mM); Mycobacterium tuberculosis [Samala 2013]
- (5-(4-nitrophenylsulfonyl)-3-phenyl-4,5,6,7-tetrahydro-1Hpyrazolo[4,3-c]pyridin-1-yl)(phenyl)methanone (39.7% inhibition at 0.1 mM); Mycobacterium tuberculosis [Samala 2013]
- (5-methoxy-2-[[2-nitro-4-(trifluoromethyl)benzene-1-sulfonyl]carbamoyl]-1H-indol-1-yl)acetic acid; Mycobacterium tuberculosis [Hung 2016]
- (5-methoxy-2-[[4-(trifluoromethyl)benzene-1-sulfonyl]carbamoyl]-1H-indol-1-yl)acetic acid; Mycobacterium tuberculosis [Hung 2016]
- (R)-pantoate (substrate inhibition); Arabidopsis thaliana [Jonczyk 2006]
- (Z)-N'-(3-(4-oxo-2-thioxo-5-(3,4,5-trimethoxybenzylidene)thiazolidin-3-yl)propanoyl)-1-naphthohydrazide; Mycobacterium tuberculosis [Devi 2014]
- (Z)-N'-(3-(4-oxo-2-thioxo-5-(3,4,5-trimethoxybenzylidene)thiazolidin-3-yl)propanoyl)benzohydrazide; Mycobacterium tuberculosis [Devi 2014]
- (Z)-N'-(3-(4-oxo-2-thioxo-5-(3,4,5-trimethoxybenzylidene)thiazolidin-3-yl)propanoyl)isonicotinohydrazide; Mycobacterium tuberculosis [Devi 2014]
- (Z)-N'-(3-(4-oxo-2-thioxo-5-(3,4,5-trimethoxybenzylidene)thiazolidin-3-yl)propanoyl)nicotinohydrazide; Mycobacterium tuberculosis [Devi 2014]
- (Z)-N'-(3-(5-(4-(benzyloxy)benzylidene)-4-oxo-2-thioxothiazolidin-3-yl)propanoyl)-1-naphthohydrazide; Mycobacterium tuberculosis [Devi 2014]
- (Z)-N'-(3-(5-(4-(benzyloxy)benzylidene)-4-oxo-2-thioxothiazolidin-3-yl)propanoyl)benzohydrazide; Mycobacterium tuberculosis [Devi 2014]
- (Z)-N'-(3-(5-(4-(benzyloxy)benzylidene)-4-oxo-2-thioxothiazolidin-3-yl)propanoyl)isonicotinohydrazide; Mycobacterium tuberculosis [Devi 2014]
- (Z)-N'-(3-(5-(4-(benzyloxy)benzylidene)-4-oxo-2-thioxothiazolidin-3-yl)propanoyl)nicotinohydrazide; Mycobacterium tuberculosis [Devi 2014]
- (Z)-N'-(3-(5-(4-chlorobenzylidene)-4-oxo-2-thioxothiazolidin-3-yl)propanoyl)-1-naphthohydrazide; Mycobacterium tuberculosis [Devi 2014]
- (Z)-N'-(3-(5-(4-chlorobenzylidene)-4-oxo-2-thioxothiazolidin-3-yl)propanoyl)benzohydrazide; Mycobacterium tuberculosis [Devi 2014]
- (Z)-N'-(3-(5-(4-chlorobenzylidene)-4-oxo-2-thioxothiazolidin-3-yl)propanoyl)isonicotinohydrazide; Mycobacterium tuberculosis [Devi 2014]
- (Z)-N'-(3-(5-(4-chlorobenzylidene)-4-oxo-2-thioxothiazolidin-3-yl)propanoyl)nicotinohydrazide; Mycobacterium tuberculosis [Devi 2014]
- (Z)-N'-(3-(5-(4-nitrobenzylidene)-4-oxo-2-thioxothiazolidin-3-yl)-propanoyl)-1-naphthohydrazide; Mycobacterium tuberculosis [Devi 2014]
- (Z)-N'-(3-(5-(4-nitrobenzylidene)-4-oxo-2-thioxothiazolidin-3-yl)-propanoyl)benzohydrazide; Mycobacterium tuberculosis [Devi 2014]
- (Z)-N'-(3-(5-(4-nitrobenzylidene)-4-oxo-2-thioxothiazolidin-3-yl)-propanoyl)isonicotinohydrazide; Mycobacterium tuberculosis [Devi 2014]
- (Z)-N'-(3-(5-(4-nitrobenzylidene)-4-oxo-2-thioxothiazolidin-3-yl)-propanoyl)nicotinohydrazide; Mycobacterium tuberculosis [Devi 2014]
- (Z)-N'-(3-(5-(benzo[d][1,3]dioxol-5-ylmethylene)-4-oxo-2-thioxothiazolidin-3-yl)propanoyl)-1-naphthohydrazide; Mycobacterium tuberculosis [Devi 2014]
- (Z)-N'-(3-(5-(benzo[d][1,3]dioxol-5-ylmethylene)-4-oxo-2-thioxothiazolidin-3-yl)propanoyl)benzohydrazide; Mycobacterium tuberculosis [Devi 2014]
- (Z)-N'-(3-(5-(benzo[d][1,3]dioxol-5-ylmethylene)-4-oxo-2-thioxothiazolidin-3-yl)propanoyl)isonicotinohydrazide; Mycobacterium tuberculosis [Devi 2014]
- (Z)-N'-(3-(5-(benzo[d][1,3]dioxol-5-ylmethylene)-4-oxo-2-thioxothiazolidin-3-yl)propanoyl)nicotinohydrazide; Mycobacterium tuberculosis [Devi 2014]
- 1,10-phenanthroline; Escherichia coli [Miyatake 1979, Miyatake 1978, Miyatake 1975]
- 1-(4-(1-(cyclohexanecarbonyl)-3-phenyl-6,7-dihydro-1Hpyrazolo[4,3-c]pyridin-5(4H)-ylsulfonyl)phenyl)ethanone (39.2% inhibition at 0.1 mM); Mycobacterium tuberculosis [Samala 2013]
- 1-(4-(1-benzoyl-3-phenyl-6,7-dihydro-1H-pyrazolo[4,3-c]pyridin-5(4H)-ylsulfonyl)phenyl)ethanone (78.5% inhibition at 0.1 mM); Mycobacterium tuberculosis [Samala 2013]
- 1-(cyclohexanecarbonyl)-3-phenyl-N-p-tolyl-6,7-dihydro-1H-pyrazolo[4,3-c]pyridine-5(4H)-carbothioamide (50.5% inhibition at 0.1 mM); Mycobacterium tuberculosis [Samala 2013]
- 1-(cyclohexanecarbonyl)-3-phenyl-N-p-tolyl-6,7-dihydro-1H-pyrazolo[4,3-c]pyridine-5(4H)-carboxamide (40.8% inhibition at 0.1 mM); Mycobacterium tuberculosis [Samala 2013]
- 1-(cyclohexanecarbonyl)-N-(4-ethoxyphenyl)-3-phenyl-6,7-dihydro-1H-pyrazolo[4,3-c]pyridine-5(4H)-carboxamide (48.5% inhibition at 0.1 mM); Mycobacterium tuberculosis [Samala 2013]
- 1-(cyclohexanecarbonyl)-N-(4-fluorophenyl)-3-phenyl-6,7-dihydro-1H-pyrazolo[4,3-c]pyridine-5(4H)-carbothioamide (49.2% inhibition at 0.1 mM); Mycobacterium tuberculosis [Samala 2013]
- 1-(cyclohexanecarbonyl)-N-(4-methoxyphenyl)-3-phenyl-6,7-dihydro-1H-pyrazolo[4,3-c]pyridine-5(4H)-carbothioamide (50.6% inhibition at 0.1 mM); Mycobacterium tuberculosis [Samala 2013]
- 1-(cyclohexanecarbonyl)-N-(4-methoxyphenyl)-3-phenyl-6,7-dihydro-1H-pyrazolo[4,3-c]pyridine-5(4H)-carboxamide (38.7% inhibition at 0.1 mM); Mycobacterium tuberculosis [Samala 2013]
- 1-(cyclohexanecarbonyl)-N-(4-nitrophenyl)-3-phenyl-6,7-dihydro-1H-pyrazolo[4,3-c]pyridine-5(4H)-carbothioamide (47.3% inhibition at 0.1 mM); Mycobacterium tuberculosis [Samala 2013]
- 1-(cyclohexanecarbonyl)-N-(naphthalen-1-yl)-3-phenyl-6,7-dihydro-1H-pyrazolo[4,3-c]pyridine-5(4H)-carboxamide (50.9% inhibition at 0.1 mM); Mycobacterium tuberculosis [Samala 2013]
- 1-(yclohexanecarbonyl)-N-(4-nitrophenyl)-3-phenyl-6,7-dihydro-1H-pyrazolo[4,3-c]pyridine-5(4H)-carboxamide (50.8% inhibition at 0.1 mM); Mycobacterium tuberculosis [Samala 2013]
- 1-benzofuran-2-carboxylic acid (competitive with respect to both ATP and pantoate); Mycobacterium tuberculosis [Sledz 2010]
- 1-benzoyl-3-phenyl-N-p-tolyl-6,7-dihydro-1H-pyrazolo[4,3-c]pyridine-5(4H)-carbothioamide (23.9% inhibition at 0.1 mM); Mycobacterium tuberculosis [Samala 2013]
- 1-benzoyl-3-phenyl-N-p-tolyl-6,7-dihydro-1H-pyrazolo[4,3-c]pyridine-5(4H)-carboxamide (49.4% inhibition at 0.1 mM); Mycobacterium tuberculosis [Samala 2013]
- 1-benzoyl-N-(4-bromophenyl)-3-phenyl-1,4,6,7-tetrahydro-5H-pyrazolo[4,3-c]pyridine-5-carboxamide; Mycobacterium tuberculosis [Suresh 2020]
- 1-benzoyl-N-(4-bromophenyl)-3-phenyl-6,7-dihydro-1Hpyrazolo[4,3-c]pyridine-5(4H)-carboxamide (60.6% inhibition at 0.1 mM); Mycobacterium tuberculosis [Samala 2013]
- 1-benzoyl-N-(4-chlorophenyl)-3-phenyl-6,7-dihydro-1Hpyrazolo[4,3-c]pyridine-5(4H)-carbothioamide (37.7% inhibition at 0.1 mM); Mycobacterium tuberculosis [Samala 2013]
- 1-benzoyl-N-(4-chlorophenyl)-3-phenyl-6,7-dihydro-1Hpyrazolo[4,3-c]pyridine-5(4H)-carboxamide (40.2% inhibition at 0.1 mM); Mycobacterium tuberculosis [Samala 2013]
- 1-benzoyl-N-(4-ethoxyphenyl)-3-phenyl-6,7-dihydro-1Hpyrazolo[4,3-c] pyridine-5(4H)-carboxamide (47.2% inhibition at 0.1 mM); Mycobacterium tuberculosis [Samala 2013]
- 1-benzoyl-N-(4-fluorophenyl)-3-phenyl-6,7-dihydro-1Hpyrazolo[4,3-c]pyridine-5(4H)-carbothioamide (43.5% inhibition at 0.1 mM); Mycobacterium tuberculosis [Samala 2013]
- 1-benzoyl-N-(4-methoxyphenyl)-3-phenyl-6,7-dihydro-1Hpyrazolo[4,3-c]pyridine-5(4H)-carbothioamide (10.2% inhibition at 0.1 mM); Mycobacterium tuberculosis [Samala 2013]
- 1-benzoyl-N-(4-nitrophenyl)-3-phenyl-1,4,6,7-tetrahydro-5H-pyrazolo[4,3-c]pyridine-5-carboxamide; Mycobacterium tuberculosis [Suresh 2020]
- 1-benzoyl-N-(4-nitrophenyl)-3-phenyl-6,7-dihydro-1Hpyrazolo[4,3-c]pyridine-5(4H)-carboxamide (95.7% inhibition at 0.1 mM); Mycobacterium tuberculosis [Samala 2013]
- 1-benzoyl-N-(naphthalen-1-yl)-3-phenyl-6,7-dihydro-1Hpyrazolo[4,3-c]pyridine-5(4H)-carboxamide (89.8% inhibition at 0.1 mM); Mycobacterium tuberculosis [Samala 2013]
- 1-benzoyl-N-benzyl-3-phenyl-6,7-dihydro-1H-pyrazolo[4,3-c]pyridine-5(4H)-carbothioamide (52.1% inhibition at 0.1 mM); Mycobacterium tuberculosis [Samala 2013]
- 1-benzoyl-N-benzyl-3-phenyl-6,7-dihydro-1H-pyrazolo[4,3-c]pyridine-5(4H)-carboxamide (46.2% inhibition at 0.1 mM); Mycobacterium tuberculosis [Samala 2013]
- 1-benzoyl-N-isopropyl-3-phenyl-6,7-dihydro-1H-pyrazolo[4,3-c]pyridine-5(4H)-carboxamide (40.9% inhibition at 0.1 mM); Mycobacterium tuberculosis [Samala 2013]
- 2,3-Diaminopropanoate (slight); Escherichia coli [Miyatake 1978]
- 2,6-dimethyl-N-(thiophen-2-ylmethyl)-2H,3H-imidazo[1,2-a]pyridine-3-carboxamide (GSK358607A, MIC value is 190 nM); Mycobacterium tuberculosis [Samala 2014b]
- 2-(4-bromophenyl)-2-oxoethyl 2-[4-[2-(4-bromophenyl)-2-oxoethoxy]-4-oxobutanamido]benzoate; Mycobacterium tuberculosis [Devi 2015]
- 2-(5-nitrofuran-2-carboxamido)-6-(4-nitrophenylcarbamothioyl)-4,5,6,7-tetrahydrothieno[2,3-c]pyridine-3-carboxamide; Mycobacterium tuberculosis [Samala 2014a]
- 2-(5-nitrofuran-2-carboxamido)-6-(4-nitrophenylsulfonyl)-4,5,6,7-tetrahydrothieno[2,3-c]pyridine-3-carboxamide; Mycobacterium tuberculosis [Samala 2014a]
- 2-[(1-benzoyl-1H-benzimidazol-2-yl)sulfanyl]-N-(4-methoxyphenyl)acetamide (minimum inhibitory concentration: 0.0125 mg/ml); Mycobacterium tuberculosis [Suresh 2020]
- 2-[(2Z)-2-[(5-8[(benzenesulfonyl)amino]methyl]furan-2-yl)methylidene]hydrazinyl]-N-(4-ethoxyphenyl)-2-oxoacetamide; Mycobacterium tuberculosis [Devi 2015]
- 2-[(E)-2-(4-chlorophenyl)ethenyl]-8-fluoro-6-oxo-9-(piperazin-1-yl)-6H-imidazo[4,5,1-ij]quinoline-5-carboxylic acid (minimum inhibitory concentration: 0.02862 mM); Mycobacterium tuberculosis [Suresh 2020]
- 2-hydroxybutanoate (slight); Escherichia coli [Miyatake 1978]
- 2-Hydroxypropanoate (slight); Escherichia coli [Miyatake 1978]
- 2-methyl-5-methoxyindole (binding mode with the 2-CH3 group facing the pantoate pocket); Mycobacterium tuberculosis [Sledz 2010]
- 2-methyl-N'-(3,4,5-trimethoxybenzylidene)benzo[d]imidazo[2,1-b]thiazole-3-carbohydrazide; Mycobacterium tuberculosis [Samala 2016]
- 2-methyl-N'-(3,4,5-trimethoxybenzylidene)imidazo[1,2-a]pyridine-3-carbohydrazide; Mycobacterium tuberculosis [Samala 2014b]
- 2-methyl-N'-(3-nitrobenzoyl)imidazo[1,2-a]pyridine-3-carbohydrazide; Mycobacterium tuberculosis [Samala 2014b]
- 2-methyl-N'-(4-(trifluoromethyl)benzylidene)benzo[d]imidazo[2,1-b]thiazole-3-carbohydrazide; Mycobacterium tuberculosis [Samala 2016]
- 2-methyl-N'-(4-(trifluoromethyl)benzylidene)imidazo[1,2-a]pyridine-3-carbohydrazide; Mycobacterium tuberculosis [Samala 2014b]
- 2-methyl-N'-(4-methylbenzoyl)benzo[d]imidazo[2,1-b]thiazole-3-carbohydrazide; Mycobacterium tuberculosis [Samala 2016]
- 2-methyl-N'-(4-methylbenzoyl)imidazo[1,2-a]pyridine-3-carbohydrazide; Mycobacterium tuberculosis [Samala 2014b]
- 2-methyl-N'-(4-methylbenzylidene)imidazo[1,2-a]pyridine-3-carbohydrazide; Mycobacterium tuberculosis [Samala 2014b]
- 2-methyl-N'-(4-nitrobenzylidene)imidazo[1,2-a]pyridine-3-carbohydrazide; Mycobacterium tuberculosis [Samala 2014b]
- 2-methyl-N'-(4-phenoxybenzoyl)benzo[d]imidazo[2,1-b]thiazole-3-carbohydrazide; Mycobacterium tuberculosis [Samala 2016]
- 2-methyl-N'-(4-phenoxybenzoyl)imidazo[1,2-a]pyridine-3-carbohydrazide; Mycobacterium tuberculosis [Samala 2014b]
- 2-methyl-N'-(4-phenoxybenzoyl)imidazo[2,1-b][1,3]benzothiazole-3-carbohydrazide; Mycobacterium tuberculosis [Suresh 2020]
- 2-methyl-N-(3-(trifluoromethyl)phenyl)imidazo[1,2-a]pyridine-3-carboxamide; Mycobacterium tuberculosis [Samala 2014b]
- 2-methyl-N-(pyridin-2-yl)imidazo[1,2-a]pyridine-3-carboxamide; Mycobacterium tuberculosis [Samala 2014b]
- 2-methyl-N-phenethylimidazo[1,2-a]pyridine-3-carboxamide; Mycobacterium tuberculosis [Samala 2014b]
- 2-methyl-N-phenylbenzo[d]imidazo[2,1-b]thiazole-3-carboxamide; Mycobacterium tuberculosis [Samala 2016]
- 2-methyl-N-phenylimidazo[1,2-a]pyridine-3-carboxamide; Mycobacterium tuberculosis [Samala 2014b]
- 3,3-dimethyl-2-oxobutyric acid 5-(6-aminopurin-9-yl)-3,4-dihydroxytetrahydrofuran-2-ylmethyl ester; Escherichia coli [Tuck 2006]
- 3-([1,1'-biphenyl]-4-yl)-4-cyano-1,5-dimethyl-1H-pyrrole-2-carboxylic acid; Mycobacterium tuberculosis [Suresh 2020]
- 3-(biphenyl-4-yl)-4-cyano-5-(ethylsulfanyl)-1-methyl-1H-pyrrole-2-carboxylic acid; Mycobacterium tuberculosis [Kumar 2013]
- 3-[(R)-[1-(2-methoxyethyl)-1H-tetrazol-5-yl][4-[3-(trifluoromethyl)phenyl]piperazin-1-yl]methyl]-8-methylquinolin-2(1H)-one; Mycobacterium tuberculosis [Devi 2015]
- 3-[[4-(1,3-benzothiazol-2-yl)piperazin-1-yl][1-(2-methoxyethyl)-1H-tetrazol-5-yl]methyl]-8-methyl-3,4-dihydroquinolin-2(1H)-one; Mycobacterium tuberculosis [Devi 2015]
- 3-hydroxybutanoate (slight); Escherichia coli [Miyatake 1978]
- 3-hydroxypropanoate (slight); Escherichia coli [Miyatake 1978]
- 4-(2-[3-[(1E,3E)-hexa-1,3,5-trien-1-yl]phenyl]hydrazinyl)-4-oxobutanoic acid; Mycobacterium tuberculosis [Suresh 2020]
- 4-(2-{3-[(1E,3E)-hexa-1,3,5-trien-1-yl]phenyl}hydrazinyl)-4-oxobutanoic acid (27% inhibition); Mycobacterium tuberculosis [Yang 2011]
- 4-(4-chlorobenzoyl)-3-hydroxy-1-[3-(1H-imidazol-1-yl)propyl]-5-[(2R)-oxolan-2-yl]-1,5-dihydro-2H-pyrrol-2-one; Mycobacterium tuberculosis [Devi 2015]
- 4-[(4-[[(5-tert-butyl-4,5,6,7-tetrahydro-1,2-benzisoxazol-3-yl)carbonyl]amino]-1H-pyrazol-1-yl)methyl]benzoic acid (0.1 mM, 99% inhibition); Mycobacterium tuberculosis [Velaparthi 2008]
- 4-Amino-3-hydroxybutanoate; Escherichia coli [Miyatake 1978]
- 4-Amino-3-hydroxybutanoate (32% inhibition at 1 mM); Escherichia coli [Miyatake 1979]
- 4-aminobutanoate; Escherichia coli [Miyatake 1978, Miyatake 1975]
- 4-aminobutanoate (27% inhibition at 1 mM); Escherichia coli [Miyatake 1979]
- 4-cyano-3-(4'-cyano[1,1'-biphenyl]-4-yl)-1,5-dimethyl-1H-pyrrole-2-carboxylic acid; Mycobacterium tuberculosis [Suresh 2020]
- 4-cyano-3-(4'-cyanobiphenyl-4-yl)-1-methyl-5-propyl-1H-pyrrole-2-carboxylic acid; Mycobacterium tuberculosis [Kumar 2013]
- 5'-O-(valylsulfamoyl)adenosine; Mycobacterium tuberculosis [Suresh 2020]
- 5'-O-[(2-hydroxy-3,3-dimethylbutanoyl)sulfamoyl]adenosine; Mycobacterium tuberculosis [Suresh 2020]
- 5'-O-[(3-methylvalyl)sulfamoyl]adenosine; Mycobacterium tuberculosis [Suresh 2020]
- 5'-O-[[(2R)-2-hydroxy-3,3-dimethylbutanoyl]sulfamoyl]adenosine; Mycobacterium tuberculosis [Suresh 2020]
- 5'-O-[[[(2R)-2,4-dihydroxy-3,3-dimethylbutanoyl]oxy](hydroxy)phosphoryl]adenosine; Mycobacterium tuberculosis [Suresh 2020]
- 5-Aminopentanoate; Escherichia coli [Miyatake 1975]
- 5-Aminopentanoate (slight); Escherichia coli [Miyatake 1978]
- 5-methoxyindole (competitive with respect to ATP); Mycobacterium tuberculosis [Sledz 2010]

References:
[Cronan 1982] Cronan, J.E.; Littel, K.J.; Jackowski, S. Genetic and biochemical analyses of pantothenate biosynthesis in Escherichia coli and Salmonella typhimurium (1982), J. Bacteriol., 149, 916-922.
[Cronan 1980] Cronan, J.E. Enzymatic synthesis of beta-[U-14C]alanine and D-[1,2,3-14C]pantothenate of high specific radioactivity (1980), Anal. Biochem., 103, 377-380.
[Miyatake 1979] Miyatake, K.; Nakano, Y.; Kitaoka, S. Pantothenate synthetase from Escherichia coli [D-pantoate:beta-alanine ligase (AMP-forming), EC 6.3.2.1] (1979), Methods Enzymol., 62, 215-219.
[Miyatake 1978] Miyatake, K.; Nakano, Y.; Kitaoka, S. Enzymological properties of pantothenate synthetase from Escherichia coli B (1978), J. Nutr. Sci. Vitaminol., 24, 243-253.
[Miyatake 1975] Miyatake, K.; Nakano, Y.; Kitaoka, S. Some properties of pantothenate synthetase partially purified from Escherichia coli B (1975), Bull. Univ. Osaka Prefect, 27, 57-67.
[Miyatake 1976] Miyatake, K.; Nakano, Y.; Kitaoka, S. Pantothenate synthetase of Escherichia coli B. I. Physicochemical properties (1976), J. Biochem., 79, 673-678.
[Miyatake 1973] Miyatake, K.; Nakano, Y.; Kitaoka, S. Isotopic determination and optimum reaction conditions of pantothenic acid synthetase (1973), Agric. Biol. Chem., 37, 1205-1207.
[Ginoza 1955] Ginoza, H.S.; Altenbern, R.A. The pantothenate-synthesizing enzyme in cell-free extracts of Brucella abortus, strain 19 (1955), Arch. Biochem. Biophys., 56, 537-541.
[Baillie 1992] Baillie, A.C.; Cornell, C.L.; Wright, B.J.; Wright, K. Synthesis of potential inhibitors of the enzyme pantothenate synthetase (1992), Tetrahedron Lett., 33, 5133-5136.
[Genschel 1999] Genschel, U.; Powell, C.A.; Abell, C.; Smith, A.G. The final step of pantothenate biosynthesis in higher plants: cloning and characterization of pantothenate synthetase from Lotus japonicus and Oryza sativum (rice) (1999), Biochem. J., 341, 669-678.
[Zheng 2001] Zheng, R.; Blanchard, J.S. Steady-state and pre-steady-state kinetic analysis of Mycobacterium tuberculosis pantothenate synthetase (2001), Biochemistry, 40, 12904-12912.
[Williams 2003] Williams, L.; Zheng, R.; Blanchard, J.S.; Raushel, F.M. Positionoal isotope exchange analysis of the pantothenate synthetase reaction (2003), Biochemistry, 42, 5108-5113.
[Perez-Espinosa 2001] Perez-Espinosa, A.; Roldan-Arjona, T.; Ruiz-Rubio, M. Pantothenate synthetase from Fusarium oxysporum f. sp. lycopersici is induced by alpha-tomatine (2001), Mol. Genet. Genomics, 265, 922-929.
[Wang 2003] Wang, S.; Eisenberg, D. Crystal structures of a pantothenate synthetase from M. tuberculosis and its complexes with substrates and a reaction intermediate (2003), Protein Sci., 12, 1097-1108.
[von Delft 2001] von Delft, F.; Lewendon, A.; Dhanaraj, V.; Blundell, T.L.; Abell, C.; Smith, A.G. The crystal structure of E. coli pantothenate synthetase confirms it as a member of the cytidylyltransferase superfamily (2001), Structure, 9, 439-450.
[Zheng 2004] Zheng, R.; Dam, T.K.; Brewer, C.F.; Blanchard, J.S. Active site residues in Mycobacterium tuberculosis pantothenate synthetase required in the formation and stabilization of the adenylate intermediate (2004), Biochemistry, 43, 7171-7178.
[Ottenhof 2004] Ottenhof, H.H.; Ashurst, J.L.; Whitney, H.M.; Saldanha, S.A.; Schmitzberger, F.; Gweon, H.S.; Blundell, T.L.; Abell, C.; Smith, A.G. Organisation of the pantothenate (vitamin B5) biosynthesis pathway in higher plants (2004), Plant J., 37, 61-72.
[Mitra 2005] Mitra, A.; Chakrabarti, K.S.; Hameed, M.S.S.; Srinivas, K.V.; Kumar, G.S.; Sarma, S.P. High level expression of peptides and proteins using cytochrome b5 as a fusion host (2005), Protein Expr. Purif., 41, 84-97.
[Wang 2006] Wang, S.; Eisenberg, D. Crystal structure of the pantothenate synthetase from Mycobacterium tuberculosis, snapshots of the enzyme in action (2006), Biochemistry, 45, 1554-1561.
[Jonczyk 2006] Jonczyk, R.; Genschel, U. Molecular adaptation and allostery in plant pantothenate synthetases (2006), J. Biol. Chem., 281, 37435-37446.
[White 2007] White, E.L.; Southworth, K.; Ross, L.; Cooley, S.; Gill, R.B.; Sosa, M.I.; Manouvakhova, A.; Rasmussen, L.; Goulding, C.; Eisenberg, D.; Fletcher, T.M. A novel inhibitor of Mycobacterium tuberculosis pantothenate synthetase (2007), J. Biomol. Screen., 12, 100-105.
[Tuck 2006] Tuck, K.L.; Saldanha, S.A.; Birch, L.M.; Smith, A.G.; Abell, C. The design and synthesis of inhibitors of pantothenate synthetase (2006), Org. Biomol. Chem., 4, 3598-3610.
[Velaparthi 2008] Velaparthi, S.; Brunsteiner, M.; Uddin, R.; Wan, B.; Franzblau, S.G.; Petukhov, P.A. 5-tert-butyl-N-pyrazol-4-yl-4,5,6,7-tetrahydrobenzo[d]isoxazole-3-carboxamide derivatives as novel potent inhibitors of Mycobacterium tuberculosis pantothenate synthetase: initiating a quest for new antitubercular drugs (2008), J. Med. Chem., 51, 1999-2002.
[Jonczyk 2008] Jonczyk, R.; Ronconi, S.; Rychlik, M.; Genschel, U. Pantothenate synthetase is essential but not limiting for pantothenate biosynthesis in Arabidopsis (2008), Plant Mol. Biol., 66, 1-14.
[Chakrabarti 2010] Chakrabarti, K.S.; Thakur, K.G.; Gopal, B.; Sarma, S.P. X-ray crystallographic and NMR studies of pantothenate synthetase provide insights into the mechanism of homotropic inhibition by pantoate (2010), FEBS J., 277, 697-712.
[Sledz 2010] Sledz, P.; Silvestre, H.L.; Hung, A.W.; Ciulli, A.; Blundell, T.L.; Abell, C. Optimization of the interligand overhauser effect for fragment linking: application to inhibitor discovery against Mycobacterium tuberculosis pantothenate synthetase (2010), J. Am. Chem. Soc., 132, 4544-4545.
[Satoh 2010] Satoh, A.; Konishi, S.; Tamura, H.; Stickland, H.G.; Whitney, H.M.; Smith, A.G.; Matsumura, H.; Inoue, T. Substrate-induced closing of the active site revealed by the crystal structure of pantothenate synthetase from Staphylococcus aureus (2010), Biochemistry, 49, 6400-6410.
[Yang 2011] Yang, Y.; Gao, P.; Liu, Y.; Ji, X.; Gan, M.; Guan, Y.; Hao, X.; Li, Z.; Xiao, C. A discovery of novel Mycobacterium tuberculosis pantothenate synthetase inhibitors based on the molecular mechanism of actinomycin D inhibition (2011), Bioorg. Med. Chem. Lett., 21, 3943-3946.
[Tan 2011] Tan, Y.S.; Fuentes, G.; Verma, C. A comparison of the dynamics of pantothenate synthetase from M. tuberculosis and E. coli: computational studies (2011), Proteins, 79, 1715-1727.
[Samala 2014a] Samala, G.; Devi, P.; Nallangi, R.; Sridevi, J.; Saxena, S.; Yogeeswari, P.; Sriram, D. Development of novel tetrahydrothieno[2,3-c]pyridine-3-carboxamide based Mycobacterium tuberculosis pantothenate synthetase inhibitors: molecular hybridization from known antimycobacterial leads (2014), Bioorg. Med. Chem., 22, 1938-1947.
[Samala 2013] Samala, G.; Devi, P.B.; Nallangi, R.; Yogeeswari, P.; Sriram, D. Development of 3-phenyl-4,5,6,7-tetrahydro-1H-pyrazolo[4,3-c]pyridine derivatives as novel Mycobacterium tuberculosis pantothenate synthetase inhibitors (2013), Eur. J. Med. Chem., 69, 356-364.
[Kumar 2013] Kumar, A.; Casey, A.; Odingo, J.; Kesicki, E.A.; Abrahams, G.; Vieth, M.; Masquelin, T.; Mizrahi, V.; Hipskind, P.A.; Sherman, D.R.; Parish, T. A high-throughput screen against pantothenate synthetase (PanC) identifies 3-biphenyl-4-cyanopyrrole-2-carboxylic acids as a new class of inhibitor with activity against Mycobacterium tuberculosis (2013), PLoS ONE, 8, e72786.
[Samala 2014b] Samala, G.; Nallangi, R.; Devi, P.B.; Saxena, S.; Yadav, R.; Sridevi, J.P.; Yogeeswari, P.; Sriram, D. Identification and development of 2-methylimidazo[1,2-a]pyridine-3-carboxamides as Mycobacterium tuberculosis pantothenate synthetase inhibitors (2014), Bioorg. Med. Chem., 22, 4223-4232 .
[Samala 2016] Samala, G.; Devi, P.B.; Saxena, S.; Meda, N.; Yogeeswari, P.; Sriram, D. Design, synthesis and biological evaluation of imidazo[2,1-b]thiazole and benzo[d]imidazo[2,1-b]thiazole derivatives as Mycobacterium tuberculosis pantothenate synthetase inhibitors (2016), Bioorg. Med. Chem., 24, 1298-1307 .
[Hung 2016] Hung, A.W.; Silvestre, H.L.; Wen, S.; George, G.P.; Boland, J.; Blundell, T.L.; Ciulli, A.; Abell, C. Optimization of inhibitors of Mycobacterium tuberculosis pantothenate synthetase based on group efficiency analysis (2016), ChemMedChem, 11, 38-42 .
[Devi 2014] Devi, P.B.; Samala, G.; Sridevi, J.P.; Saxena, S.; Alvala, M.; Salina, E.G.; Sriram, D.; Yogeeswari, P. Structure-guided design of thiazolidine derivatives as Mycobacterium tuberculosis pantothenate synthetase inhibitors (2014), ChemMedChem, 9, 2538-2547 .
[Ntie-Kang 2014] Ntie-Kang, F.; Kannan, S.; Wichapong, K.; Owono Owono, L.; Sippl, W.; Megnassan, E. Binding of pyrazole-based inhibitors to Mycobacterium tuberculosis pantothenate synthetase docking and MM-GB(PB)SA analysis (2014), Mol. Biosyst., 10, 223-239 .
[Devi 2015] Devi, P.B.; Jogula, S.; Reddy, A.P.; Saxena, S.; Sridevi, J.P.; Sriram, D.; Yogeeswari, P. Design of novel Mycobacterium tuberculosis pantothenate synthetase inhibitors virtual screening, synthesis and in vitro biological activities (2015), Mol. Inform., 34, 147-159 .
[Pandey 2018] Pandey, B.; Grover, S.; Goyal, S.; Kumari, A.; Singh, A.; Jamal, S.; Kaur, J.; Grover, A. Alanine mutation of the catalytic sites of pantothenate synthetase causes distinct conformational changes in the ATP binding region (2018), Sci. Rep., 8, 903 .
[Suresh 2020] Suresh, A.; Srinivasarao, S.; Khetmalis, Y.M.; Nizalapur, S.; Sankaranarayanan, M.; Gowri Chandra Sekhar, K.V. Inhibitors of pantothenate synthetase of Mycobacterium tuberculosis - a medicinal chemist perspective (2020), RSC Adv., 10, 37098-37115.